Regulator: SP4 (Sp4 transcription factor)
Species: Homo sapiens
Database: CollecTRI2
Regulator class: DNA-binding transcription factor
Content: signed links from curated resources and from text mining of abstracts (ExTRI2); counts in brackets are statements of an increase or a decrease

Activated targets (54):
- ABCA2 (ATP binding cassette subfamily A member 2): ExTRI2, NTNU Curated (2 up, 0 down); PMID 12560508
- ASS1 (argininosuccinate synthase 1): ExTRI2, TRRUST (2 up, 0 down); PMID 19934275, 21152246
- BCL2 (BCL2 apoptosis regulator): ExTRI2 (3 up, 0 down); PMID 20435036, 18593936, 23803693, 23194063, 23110215
- CA8 (carbonic anhydrase 8 (inactive)): ExTRI2; PMID 29407793
- CALM1 (calmodulin 1): ExTRI2; PMID 10945244
- CCND1 (cyclin D1): ExTRI2, TRRUST, TFactS, NTNU Curated, DoRothEA_A (6 up, 0 down); PMID 22334592, 20435036, 16203276, 23803693, 15166673, 18593936, 23194063, 19406933 and 5 more
- CDKN1A (cyclin dependent kinase inhibitor 1A): ExTRI2, NTNU Curated (6 up, 0 down); PMID 15345676, 19584258
- CTNNB1 (catenin beta 1): ExTRI2; PMID 37768180
- CTSB (cathepsin B): ExTRI2; PMID 10701774
- CYP46A1 (cytochrome P450 family 46 subfamily A member 1): ExTRI2; PMID 18445135
- EGFR (epidermal growth factor receptor): ExTRI2 (3 up, 0 down); PMID 20435036, 20407012, 23194063, 21864401, 28673967
- ERBB2 (erb-b2 receptor tyrosine kinase 2): ExTRI2, TRRUST, DoRothEA_A (3 up, 0 down); PMID 22553354
- ESR1 (estrogen receptor 1): ExTRI2; PMID 20382698
- EZH2 (enhancer of zeste 2 polycomb repressive complex 2 subunit): ExTRI2; PMID 25499219
- FCHSD1 (FCH and double SH3 domains 1): ExTRI2; PMID 25045015
- FLT1 (fms related receptor tyrosine kinase 1): ExTRI2; PMID 17409437, 19582879
- FOLR1 (folate receptor alpha): NTNU Curated; PMID 17192405
- FOSL1 (FOS like 1, AP-1 transcription factor subunit): ExTRI2; PMID 17192405
- FOXO1 (forkhead box O1): ExTRI2; PMID 27864345
- FOXP4 (forkhead box P4): ExTRI2; PMID 37114256
- GJA5 (gap junction protein alpha 5): ExTRI2; PMID 15907824
- GNAI1 (G protein subunit alpha i1): ExTRI2; PMID 26207799
- GRIN1 (glutamate ionotropic receptor NMDA type subunit 1): ExTRI2 (4 up, 0 down); PMID 23871830, 25045015, 20634195, 26469128, 23823008
- HDAC4 (histone deacetylase 4): ExTRI2; PMID 28154524
- HSPA5 (heat shock protein family A (Hsp70) member 5): ExTRI2; PMID 15760841
- JUND (JunD proto-oncogene, AP-1 transcription factor subunit): ExTRI2; PMID 29522201
- KDR (kinase insert domain receptor): ExTRI2, HTRI, TRRUST, DoRothEA_A (5 up, 1 down); PMID 16574784, 16678129, 34539435
- MALAT1 (metastasis associated lung adenocarcinoma transcript 1): ExTRI2; PMID 29389953
- MAOB (monoamine oxidase B): ExTRI2, TRRUST, SIGNOR, NTNU Curated (5 up, 0 down); PMID 11259630, 15279563
- MET (MET proto-oncogene, receptor tyrosine kinase): ExTRI2; PMID 19406933, 23194063, 28673967
- MMP2 (matrix metallopeptidase 2): ExTRI2; PMID 19426551
- MYL11 (myosin light chain 11): ExTRI2 (3 up, 0 down); PMID 1532229, 8674419, 8289802
- MYL2 (myosin light chain 2): ExTRI2 (4 up, 0 down); PMID 8321243, 7760795
- NFE2L2 (NFE2 like bZIP transcription factor 2): ExTRI2; PMID 32603878
- NFKB1 (nuclear factor kappa B subunit 1): TRRUST; PMID 20538607
- NTRK3 (neurotrophic receptor tyrosine kinase 3): ExTRI2; PMID 16430881
- PAX3 (paired box 3): ExTRI2; PMID 27864345
- PHF14 (PHD finger protein 14): ExTRI2 (3 up, 0 down); PMID 37768180
- PRKCD (protein kinase C delta): ExTRI2; PMID 25342743
- PTTG1IP (PTTG1 interacting protein): ExTRI2; PMID 36383136
- RASSF1 (Ras association domain family member 1): ExTRI2; PMID 19450668
- RELA (RELA proto-oncogene, NF-kB subunit): TRRUST; PMID 20538607
- RHO (rhodopsin): ExTRI2, SIGNOR (2 up, 0 down); PMID 15781457, 18184973
- S1PR1 (sphingosine-1-phosphate receptor 1): ExTRI2; PMID 22022412
- SELL (selectin L): ExTRI2; PMID 22022412
- SLC8A2 (solute carrier family 8 member A2): ExTRI2; PMID 35114589
- SORT1 (sortilin 1): ExTRI2 (2 up, 0 down); PMID 17059557
- SRR (serine racemase): ExTRI2; PMID 32603878
- TAS1R1 (taste 1 receptor member 1): ExTRI2; PMID 30982802
- TNF (tumor necrosis factor): ExTRI2; PMID 7497530
- TRPV1 (transient receptor potential cation channel subfamily V member 1): ExTRI2, NTNU Curated (10 up, 0 down); PMID 21645329, 37559537, 30811405, 24468003
- TSPO (translocator protein): ExTRI2 (2 up, 0 down); PMID 21958735, 30412797
- VEGFA (vascular endothelial growth factor A): ExTRI2, NTNU Curated (10 up, 1 down); PMID 15883203, 20435036, 15374992, 17363604, 16788159, 36619221, 27837150, 19582879 and 4 more
- YY1 (YY1 transcription factor): ExTRI2, TRRUST, DoRothEA_A (3 up, 0 down); PMID 22553354

Repressed targets (8):
- SLC9A2 (solute carrier family 9 member A2): ExTRI2; PMID 11287330
- PSAP (prosaposin): ExTRI2, TFactS; PMID 11879571
- ADH5 (alcohol dehydrogenase 5 (class III), chi polypeptide): ExTRI2, NTNU Curated (0 up, 2 down); PMID 9867805
- ZBTB10 (zinc finger and BTB domain containing 10): ExTRI2; PMID 22407812
- PLAT (plasminogen activator, tissue type): ExTRI2 (2 up, 1 down); PMID 26966581
- NTF3 (neurotrophin 3): ExTRI2, NTNU Curated (1 up, 6 down); PMID 19555762, 17059557, 15558077
- HTR1A (5-hydroxytryptamine receptor 1A): ExTRI2; PMID 26188176
- SHH (sonic hedgehog signaling molecule): ExTRI2; PMID 29361554

Targets with no sign in the literature, given a positive sign by the database's default rules (37):
- ATP1A1 (ATPase Na+/K+ transporting subunit alpha 1): ExTRI2; PMID 24219545
- ATP1A3 (ATPase Na+/K+ transporting subunit alpha 3): ExTRI2, TFactS; PMID 24219545
- ATP1B1 (ATPase Na+/K+ transporting subunit beta 1): ExTRI2; PMID 24219545
- BIRC5 (baculoviral IAP repeat containing 5): TRRUST; PMID 22334592
- BRCA1 (BRCA1 DNA repair associated): ExTRI2; PMID 18377656
- CDC25A (cell division cycle 25A): ExTRI2, NTNU Curated; PMID 19621387
- COX8A (cytochrome c oxidase subunit 8A): ExTRI2; PMID 24032355, 24219545, 25245478
- DLAT (dihydrolipoamide S-acetyltransferase): ExTRI2; PMID 9115581
- DRD2 (dopamine receptor D2): ExTRI2; PMID 23540600
- EIF4E (eukaryotic translation initiation factor 4E): ExTRI2; PMID 24030632
- FASN (fatty acid synthase): ExTRI2; PMID 23803693
- FGFR3 (fibroblast growth factor receptor 3): ExTRI2, TRRUST; PMID 22334592
- FLT4 (fms related receptor tyrosine kinase 4): ExTRI2; PMID 34539435
- GABRA1 (gamma-aminobutyric acid type A receptor subunit alpha1): ExTRI2; PMID 26469128
- GABRA2 (gamma-aminobutyric acid type A receptor subunit alpha2): ExTRI2; PMID 26469128
- GABRA3 (gamma-aminobutyric acid type A receptor subunit alpha3): ExTRI2; PMID 26469128
- GJA3 (gap junction protein alpha 3): ExTRI2; PMID 15907824
- GPD2 (glycerol-3-phosphate dehydrogenase 2): TFactS
- GRIA2 (glutamate ionotropic receptor AMPA type subunit 2): ExTRI2, NTNU Curated; PMID 24576410, 25245478, 26469128
- GRIN2A (glutamate ionotropic receptor NMDA type subunit 2A): ExTRI2; PMID 23871830, 26469128
- GRIN2B (glutamate ionotropic receptor NMDA type subunit 2B): ExTRI2; PMID 23871830, 26469128
- GRIN2C (glutamate ionotropic receptor NMDA type subunit 2C): ExTRI2, NTNU Curated; PMID 23871830
- GUSB (glucuronidase beta): ExTRI2; PMID 35361243
- HBEGF (heparin binding EGF like growth factor): TFactS
- ITGB1 (integrin subunit beta 1): ExTRI2; PMID 27811009
- LHCGR (luteinizing hormone/choriogonadotropin receptor): ExTRI2; PMID 15788387
- MTCH1 (mitochondrial carrier 1): TFactS
- MYC (MYC proto-oncogene, bHLH transcription factor): ExTRI2; PMID 28673967
- MYH6 (myosin heavy chain 6): TFactS
- NOL3 (nucleolar protein 3): ExTRI2; PMID 25623071
- PDE6B (phosphodiesterase 6B): TRRUST, DoRothEA_A; PMID 11438531
- PTTG1 (PTTG1 regulator of sister chromatid separation, securin): ExTRI2; PMID 21268135
- RELN (reelin): ExTRI2; PMID 22060190
- SCT (secretin): ExTRI2; PMID 15816857
- STAT3 (signal transducer and activator of transcription 3): ExTRI2; PMID 34539435
- TFAM (transcription factor A, mitochondrial): ExTRI2; PMID 24032355
- TRPA1 (transient receptor potential cation channel subfamily A member 1): ExTRI2; PMID 37559537
